Ozone (part 21 of 46)
Homo sapiens, Comparative Toxicogenomics Database, MeSH D010126

- [Air Pollutants results in increased abundance of Ozone] which affects the expression of LLPH mRNA (PMID 35430440)
- [Acrolein co-treated with methacrylaldehyde co-treated with alpha-pinene co-treated with Ozone] results in increased oxidation of LMAN2L mRNA (PMID 32699268)
- [Air Pollutants results in increased abundance of [Acrolein co-treated with methacrylaldehyde co-treated with alpha-pinene co-treated with Ozone]] which results in increased oxidation of LMAN2L mRNA (PMID 32699268)
- [Air Pollutants results in increased abundance of Ozone] which affects the expression of LMAN2L mRNA (PMID 35430440)
- [Volatile Organic Compounds co-treated with Ozone] results in increased oxidation of LMAN2L mRNA (PMID 32699268)
- [Air Pollutants results in increased abundance of Ozone] which affects the expression of LMBR1 mRNA (PMID 35430440)
- [Air Pollutants results in increased abundance of Ozone] which affects the expression of LMBR1L mRNA (PMID 35430440)
- [Air Pollutants results in increased abundance of Ozone] which affects the expression of LMBRD1 mRNA (PMID 35430440)
- [Air Pollutants results in increased abundance of Ozone] which affects the expression of LMF2 mRNA (PMID 35430440)
- [Acrolein co-treated with methacrylaldehyde co-treated with alpha-pinene co-treated with Ozone] results in decreased expression of and results in increased oxidation of LMNA mRNA (PMID 32699268)
- [Acrolein co-treated with methacrylaldehyde co-treated with Ozone] results in decreased expression of and results in increased oxidation of LMNA mRNA (PMID 32845096)
- [Air Pollutants results in increased abundance of [Acrolein co-treated with methacrylaldehyde co-treated with alpha-pinene co-treated with Ozone]] which results in decreased expression of and results in increased oxidation of LMNA mRNA (PMID 32699268)
- [Volatile Organic Compounds co-treated with Ozone] results in decreased expression of and results in increased oxidation of LMNA mRNA (PMID 32699268)
- [Acrolein co-treated with methacrylaldehyde co-treated with alpha-pinene co-treated with Ozone] results in increased oxidation of LMNB1 mRNA (PMID 32699268)
- [Air Pollutants results in increased abundance of [Acrolein co-treated with methacrylaldehyde co-treated with alpha-pinene co-treated with Ozone]] which results in increased oxidation of LMNB1 mRNA (PMID 32699268)
- [[Ozone results in increased oxidation of dimethylselenide] which results in increased expression of LMNB1-DT mRNA] which results in decreased expression of LMNB1 mRNA (PMID 33656867)
- [Volatile Organic Compounds co-treated with Ozone] results in increased oxidation of LMNB1 mRNA (PMID 32699268)
- [Ozone results in increased oxidation of dimethylselenide] which results in increased expression of LMNB1-DT mRNA (PMID 33656867)
- [Acrolein co-treated with methacrylaldehyde co-treated with alpha-pinene co-treated with Ozone] results in increased oxidation of LMO7 mRNA (PMID 32699268)
- [Air Pollutants results in increased abundance of [Acrolein co-treated with methacrylaldehyde co-treated with alpha-pinene co-treated with Ozone]] which results in increased oxidation of LMO7 mRNA (PMID 32699268)
- [Volatile Organic Compounds co-treated with Ozone] results in increased oxidation of LMO7 mRNA (PMID 32699268)
- [Air Pollutants results in increased abundance of Ozone] which affects the expression of LMTK2 mRNA (PMID 35430440)
- [Acrolein co-treated with methacrylaldehyde co-treated with alpha-pinene co-treated with Ozone] results in decreased expression of LNPEP mRNA (PMID 32699268)
- [Air Pollutants results in increased abundance of [Acrolein co-treated with methacrylaldehyde co-treated with alpha-pinene co-treated with Ozone]] which results in decreased expression of LNPEP mRNA (PMID 32699268)
- [Volatile Organic Compounds co-treated with Ozone] results in decreased expression of LNPEP mRNA (PMID 32699268)
- [Air Pollutants results in increased abundance of Ozone] which affects the methylation of LOXL2 gene (PMID 35835166)
- [Air Pollutants results in increased abundance of Ozone] which affects the expression of LPAR2 mRNA (PMID 35430440)
- [Air Pollutants results in increased abundance of Ozone] which affects the expression of LPAR6 mRNA (PMID 35430440)
- [Acrolein co-treated with methacrylaldehyde co-treated with alpha-pinene co-treated with Ozone] results in increased oxidation of LPCAT1 mRNA (PMID 32699268)
- [Air Pollutants results in increased abundance of [Acrolein co-treated with methacrylaldehyde co-treated with alpha-pinene co-treated with Ozone]] which results in increased oxidation of LPCAT1 mRNA (PMID 32699268)
- [Volatile Organic Compounds co-treated with Ozone] results in increased oxidation of LPCAT1 mRNA (PMID 32699268)
- [Air Pollutants results in increased abundance of Ozone] which affects the expression of LPCAT2 mRNA (PMID 35430440)
- [Air Pollutants results in increased abundance of Ozone] which affects the expression of LPIN1 mRNA (PMID 35430440)
- [Air Pollutants results in increased abundance of Ozone] which affects the expression of LPP mRNA (PMID 35430440)
- [Air Pollutants results in increased abundance of Ozone] which affects the expression of LPXN mRNA (PMID 35430440)
- [Acrolein co-treated with methacrylaldehyde co-treated with alpha-pinene co-treated with Ozone] affects the expression of and affects the oxidation of LRBA mRNA (PMID 32699268)
- [Air Pollutants results in increased abundance of [Acrolein co-treated with methacrylaldehyde co-treated with alpha-pinene co-treated with Ozone]] which affects the expression of and affects the oxidation of LRBA mRNA (PMID 32699268)
- [Volatile Organic Compounds co-treated with Ozone] affects the expression of and affects the oxidation of LRBA mRNA (PMID 32699268)
- [Air Pollutants results in increased abundance of Ozone] which affects the expression of LRCH4 mRNA (PMID 35430440)
- [Air Pollutants results in increased abundance of Ozone] which affects the expression of LRFN1 mRNA (PMID 35430440)
- [Air Pollutants results in increased abundance of Ozone] which affects the expression of LRIG2 mRNA (PMID 35430440)
- [Air Pollutants results in increased abundance of Ozone] which affects the expression of LRP10 mRNA (PMID 35430440)
- [Acrolein co-treated with methacrylaldehyde co-treated with Ozone] results in increased expression of LRP12 mRNA (PMID 32845096)
- [Acrolein co-treated with methacrylaldehyde co-treated with alpha-pinene co-treated with Ozone] results in increased expression of LRPPRC mRNA (PMID 32699268)
- [Air Pollutants results in increased abundance of [Acrolein co-treated with methacrylaldehyde co-treated with alpha-pinene co-treated with Ozone]] which results in increased expression of LRPPRC mRNA (PMID 32699268)
- [Volatile Organic Compounds co-treated with Ozone] results in increased expression of LRPPRC mRNA (PMID 32699268)
- [Air Pollutants results in increased abundance of Ozone] which affects the expression of LRRC14 mRNA (PMID 35430440)
- [Acrolein co-treated with methacrylaldehyde co-treated with alpha-pinene co-treated with Ozone] results in increased oxidation of LRRC41 mRNA (PMID 32699268)
- [Air Pollutants results in increased abundance of [Acrolein co-treated with methacrylaldehyde co-treated with alpha-pinene co-treated with Ozone]] which results in increased oxidation of LRRC41 mRNA (PMID 32699268)
- [Volatile Organic Compounds co-treated with Ozone] results in increased oxidation of LRRC41 mRNA (PMID 32699268)
- [Acrolein co-treated with methacrylaldehyde co-treated with alpha-pinene co-treated with Ozone] results in decreased expression of LRRC58 mRNA (PMID 32699268)
- [Air Pollutants results in increased abundance of [Acrolein co-treated with methacrylaldehyde co-treated with alpha-pinene co-treated with Ozone]] which results in decreased expression of LRRC58 mRNA (PMID 32699268)
- [Volatile Organic Compounds co-treated with Ozone] results in decreased expression of LRRC58 mRNA (PMID 32699268)
- [Acrolein co-treated with methacrylaldehyde co-treated with alpha-pinene co-treated with Ozone] results in decreased expression of LRRC8B mRNA (PMID 32699268)
- [Acrolein co-treated with methacrylaldehyde co-treated with Ozone] results in decreased expression of LRRC8B mRNA (PMID 32845096)
- [Air Pollutants results in increased abundance of [Acrolein co-treated with methacrylaldehyde co-treated with alpha-pinene co-treated with Ozone]] which results in decreased expression of LRRC8B mRNA (PMID 32699268)
- [Volatile Organic Compounds co-treated with Ozone] results in decreased expression of LRRC8B mRNA (PMID 32699268)
- [Air Pollutants results in increased abundance of Ozone] which affects the expression of LRRC8D mRNA (PMID 35430440)
- [Ozone results in increased oxidation of dimethylselenide] which results in decreased expression of LRRC8D-DT mRNA (PMID 33656867)
- [Acrolein co-treated with methacrylaldehyde co-treated with alpha-pinene co-treated with Ozone] results in decreased expression of LRRFIP1 mRNA (PMID 32699268)
- [Air Pollutants results in increased abundance of [Acrolein co-treated with methacrylaldehyde co-treated with alpha-pinene co-treated with Ozone]] which results in decreased expression of LRRFIP1 mRNA (PMID 32699268)
- [Air Pollutants results in increased abundance of Ozone] which affects the expression of LRRFIP1 mRNA (PMID 35430440)
- [Volatile Organic Compounds co-treated with Ozone] results in decreased expression of LRRFIP1 mRNA (PMID 32699268)
- [Aripiprazole co-treated with Ozone] results in increased expression of LRRN3 mRNA (PMID 31476115)
- [Acrolein co-treated with methacrylaldehyde co-treated with alpha-pinene co-treated with Ozone] results in increased expression of LRTOMT mRNA (PMID 32699268)
- [Air Pollutants results in increased abundance of [Acrolein co-treated with methacrylaldehyde co-treated with alpha-pinene co-treated with Ozone]] which results in increased expression of LRTOMT mRNA (PMID 32699268)
- [Air Pollutants results in increased abundance of Ozone] which affects the expression of LRTOMT mRNA (PMID 35430440)
- [Volatile Organic Compounds co-treated with Ozone] results in increased expression of LRTOMT mRNA (PMID 32699268)
- [Air Pollutants results in increased abundance of Ozone] which affects the expression of LRWD1 mRNA (PMID 35430440)
- [Acrolein co-treated with methacrylaldehyde co-treated with alpha-pinene co-treated with Ozone] results in increased oxidation of LSG1 mRNA (PMID 32699268)
- [Air Pollutants results in increased abundance of [Acrolein co-treated with methacrylaldehyde co-treated with alpha-pinene co-treated with Ozone]] which results in increased oxidation of LSG1 mRNA (PMID 32699268)
- [Volatile Organic Compounds co-treated with Ozone] results in increased oxidation of LSG1 mRNA (PMID 32699268)
- [Acrolein co-treated with methacrylaldehyde co-treated with alpha-pinene co-treated with Ozone] results in increased oxidation of LSM1 mRNA (PMID 32699268)
- [Air Pollutants results in increased abundance of [Acrolein co-treated with methacrylaldehyde co-treated with alpha-pinene co-treated with Ozone]] which results in increased oxidation of LSM1 mRNA (PMID 32699268)
- [Volatile Organic Compounds co-treated with Ozone] results in increased oxidation of LSM1 mRNA (PMID 32699268)
- [Acrolein co-treated with methacrylaldehyde co-treated with alpha-pinene co-treated with Ozone] results in increased oxidation of LSM12 mRNA (PMID 32699268)
- [Air Pollutants results in increased abundance of [Acrolein co-treated with methacrylaldehyde co-treated with alpha-pinene co-treated with Ozone]] which results in increased oxidation of LSM12 mRNA (PMID 32699268)
- [Volatile Organic Compounds co-treated with Ozone] results in increased oxidation of LSM12 mRNA (PMID 32699268)
- [Ozone results in increased abundance of Soot metabolite] which results in increased expression of LSM4 mRNA (PMID 28410501)
- [Air Pollutants results in increased abundance of Ozone] which affects the expression of LSM6 mRNA (PMID 35430440)
- [Air Pollutants results in increased abundance of Ozone] which affects the expression of LSM8 mRNA (PMID 35430440)
- [Air Pollutants results in increased abundance of Ozone] which affects the expression of LSP1 mRNA (PMID 35430440)
- [Aripiprazole co-treated with Ozone] results in increased expression of LTA mRNA (PMID 31476115)
- [Acrolein co-treated with methacrylaldehyde co-treated with alpha-pinene co-treated with Ozone] results in increased oxidation of LTA4H mRNA (PMID 32699268)
- [Air Pollutants results in increased abundance of [Acrolein co-treated with methacrylaldehyde co-treated with alpha-pinene co-treated with Ozone]] which results in increased oxidation of LTA4H mRNA (PMID 32699268)
- [Volatile Organic Compounds co-treated with Ozone] results in increased oxidation of LTA4H mRNA (PMID 32699268)
- [Aripiprazole co-treated with Ozone] results in increased expression of LTB mRNA (PMID 31476115)
- [Acrolein co-treated with methacrylaldehyde co-treated with alpha-pinene co-treated with Ozone] results in increased oxidation of LUC7L mRNA (PMID 32699268)
- [Air Pollutants results in increased abundance of [Acrolein co-treated with methacrylaldehyde co-treated with alpha-pinene co-treated with Ozone]] which results in increased oxidation of LUC7L mRNA (PMID 32699268)
- [Volatile Organic Compounds co-treated with Ozone] results in increased oxidation of LUC7L mRNA (PMID 32699268)
- [Acrolein co-treated with methacrylaldehyde co-treated with Ozone] results in increased oxidation of LUC7L2 mRNA (PMID 32845096)
- [Acrolein co-treated with methacrylaldehyde co-treated with alpha-pinene co-treated with Ozone] results in decreased expression of LUC7L3 mRNA (PMID 32699268)
- [Air Pollutants results in increased abundance of [Acrolein co-treated with methacrylaldehyde co-treated with alpha-pinene co-treated with Ozone]] which results in decreased expression of LUC7L3 mRNA (PMID 32699268)
- [Volatile Organic Compounds co-treated with Ozone] results in decreased expression of LUC7L3 mRNA (PMID 32699268)
- [Acrolein co-treated with methacrylaldehyde co-treated with Ozone] results in increased oxidation of LYAR mRNA (PMID 32845096)
- [Aripiprazole co-treated with Ozone] results in increased expression of LYN mRNA (PMID 31476115)
- [Acrolein co-treated with methacrylaldehyde co-treated with alpha-pinene co-treated with Ozone] results in decreased expression of LYPLA1 mRNA (PMID 32699268)
- [Air Pollutants results in increased abundance of [Acrolein co-treated with methacrylaldehyde co-treated with alpha-pinene co-treated with Ozone]] which results in decreased expression of LYPLA1 mRNA (PMID 32699268)
- [Volatile Organic Compounds co-treated with Ozone] results in decreased expression of LYPLA1 mRNA (PMID 32699268)
- [Air Pollutants results in increased abundance of Ozone] which affects the expression of LYSMD3 mRNA (PMID 35430440)
- [Air Pollutants results in increased abundance of Ozone] which affects the expression of LZTFL1 mRNA (PMID 35430440)
- [Acrolein co-treated with methacrylaldehyde co-treated with alpha-pinene co-treated with Ozone] results in decreased expression of and results in increased oxidation of MACF1 mRNA (PMID 32699268)
- [Acrolein co-treated with methacrylaldehyde co-treated with Ozone] results in decreased expression of and results in increased oxidation of MACF1 mRNA (PMID 32845096)
- [Air Pollutants results in increased abundance of [Acrolein co-treated with methacrylaldehyde co-treated with alpha-pinene co-treated with Ozone]] which results in decreased expression of and results in increased oxidation of MACF1 mRNA (PMID 32699268)
- [Volatile Organic Compounds co-treated with Ozone] results in decreased expression of and results in increased oxidation of MACF1 mRNA (PMID 32699268)
- [Air Pollutants results in increased abundance of Ozone] which affects the methylation of MACROD1 gene (PMID 35835166)
- [Acrolein co-treated with methacrylaldehyde co-treated with alpha-pinene co-treated with Ozone] results in increased oxidation of MAD1L1 mRNA (PMID 32699268)
- [Air Pollutants results in increased abundance of [Acrolein co-treated with methacrylaldehyde co-treated with alpha-pinene co-treated with Ozone]] which results in increased oxidation of MAD1L1 mRNA (PMID 32699268)
- [Air Pollutants results in increased abundance of Ozone] which affects the expression of MAD1L1 mRNA (PMID 35430440)
- [Volatile Organic Compounds co-treated with Ozone] results in increased oxidation of MAD1L1 mRNA (PMID 32699268)
- [Air Pollutants results in increased abundance of Ozone] which affects the expression of MAD2L2 mRNA (PMID 35430440)
- [Acrolein co-treated with methacrylaldehyde co-treated with alpha-pinene co-treated with Ozone] results in increased oxidation of MADD mRNA (PMID 32699268)
- [Acrolein co-treated with methacrylaldehyde co-treated with Ozone] results in increased oxidation of MADD mRNA (PMID 32845096)
- [Air Pollutants results in increased abundance of [Acrolein co-treated with methacrylaldehyde co-treated with alpha-pinene co-treated with Ozone]] which results in increased oxidation of MADD mRNA (PMID 32699268)
- [Volatile Organic Compounds co-treated with Ozone] results in increased oxidation of MADD mRNA (PMID 32699268)
- [Air Pollutants results in increased abundance of Ozone] which affects the expression of MAEA mRNA (PMID 35430440)
- [Acrolein co-treated with methacrylaldehyde co-treated with alpha-pinene co-treated with Ozone] results in increased oxidation of MAF1 mRNA (PMID 32699268)
- [Air Pollutants results in increased abundance of [Acrolein co-treated with methacrylaldehyde co-treated with alpha-pinene co-treated with Ozone]] which results in increased oxidation of MAF1 mRNA (PMID 32699268)
- [Air Pollutants results in increased abundance of Ozone] which affects the expression of MAF1 mRNA (PMID 35430440)
- [Volatile Organic Compounds co-treated with Ozone] results in increased oxidation of MAF1 mRNA (PMID 32699268)
- [[Ozone results in increased oxidation of dimethylselenide] which results in increased expression of MAFA-AS1 mRNA] which results in increased expression of MAFA mRNA (PMID 33656867)
- [Ozone results in increased oxidation of dimethylselenide] which results in increased expression of MAFA-AS1 mRNA (PMID 33656867)
- [Air Pollutants results in increased abundance of Ozone] which affects the expression of MAFF mRNA (PMID 35430440)
- [Acrolein co-treated with methacrylaldehyde co-treated with alpha-pinene co-treated with Ozone] results in decreased expression of MAFG mRNA (PMID 32699268)
- [Air Pollutants results in increased abundance of [Acrolein co-treated with methacrylaldehyde co-treated with alpha-pinene co-treated with Ozone]] which results in decreased expression of MAFG mRNA (PMID 32699268)
- [Air Pollutants results in increased abundance of Ozone] which affects the expression of MAFG mRNA (PMID 35430440)
- [Volatile Organic Compounds co-treated with Ozone] results in decreased expression of MAFG mRNA (PMID 32699268)
- [Acrolein co-treated with methacrylaldehyde co-treated with alpha-pinene co-treated with Ozone] results in increased oxidation of MAFK mRNA (PMID 32699268)
- [Air Pollutants results in increased abundance of [Acrolein co-treated with methacrylaldehyde co-treated with alpha-pinene co-treated with Ozone]] which results in increased oxidation of MAFK mRNA (PMID 32699268)
- [Air Pollutants results in increased abundance of Ozone] which affects the expression of MAFK mRNA (PMID 35430440)
- [Volatile Organic Compounds co-treated with Ozone] results in increased oxidation of MAFK mRNA (PMID 32699268)
- [Acrolein co-treated with methacrylaldehyde co-treated with alpha-pinene co-treated with Ozone] results in increased oxidation of MAIP1 mRNA (PMID 32699268)
- [Air Pollutants results in increased abundance of [Acrolein co-treated with methacrylaldehyde co-treated with alpha-pinene co-treated with Ozone]] which results in increased oxidation of MAIP1 mRNA (PMID 32699268)
- [Volatile Organic Compounds co-treated with Ozone] results in increased oxidation of MAIP1 mRNA (PMID 32699268)
- [Acrolein co-treated with methacrylaldehyde co-treated with alpha-pinene co-treated with Ozone] results in increased oxidation of MALT1 mRNA (PMID 32699268)
- [Air Pollutants results in increased abundance of [Acrolein co-treated with methacrylaldehyde co-treated with alpha-pinene co-treated with Ozone]] which results in increased oxidation of MALT1 mRNA (PMID 32699268)
- [Volatile Organic Compounds co-treated with Ozone] results in increased oxidation of MALT1 mRNA (PMID 32699268)
- [Air Pollutants results in increased abundance of Ozone] which affects the expression of MAMDC4 mRNA (PMID 35430440)
- [Air Pollutants results in increased abundance of Ozone] which affects the expression of MAMSTR mRNA (PMID 35430440)
- [Acrolein co-treated with methacrylaldehyde co-treated with alpha-pinene co-treated with Ozone] results in increased oxidation of MAN1A2 mRNA (PMID 32699268)
- [Acrolein co-treated with methacrylaldehyde co-treated with Ozone] results in increased expression of MAN1A2 mRNA (PMID 32845096)
- [Air Pollutants results in increased abundance of [Acrolein co-treated with methacrylaldehyde co-treated with alpha-pinene co-treated with Ozone]] which results in increased oxidation of MAN1A2 mRNA (PMID 32699268)
- [Volatile Organic Compounds co-treated with Ozone] results in increased oxidation of MAN1A2 mRNA (PMID 32699268)
- [Acrolein co-treated with methacrylaldehyde co-treated with Ozone] results in increased oxidation of MAN1B1 mRNA (PMID 32845096)
- [Air Pollutants results in increased abundance of Ozone] which affects the expression of MAN2A2 mRNA (PMID 35430440)
- [Acrolein co-treated with methacrylaldehyde co-treated with alpha-pinene co-treated with Ozone] results in increased oxidation of MAN2C1 mRNA (PMID 32699268)
- [Air Pollutants results in increased abundance of [Acrolein co-treated with methacrylaldehyde co-treated with alpha-pinene co-treated with Ozone]] which results in increased oxidation of MAN2C1 mRNA (PMID 32699268)
- [Volatile Organic Compounds co-treated with Ozone] results in increased oxidation of MAN2C1 mRNA (PMID 32699268)
- [Air Pollutants results in increased abundance of Ozone] which affects the expression of MAP1LC3A mRNA (PMID 35430440)
- [Air Pollutants results in increased abundance of Ozone] which affects the expression of MAP1S mRNA (PMID 35430440)
- [Acrolein co-treated with methacrylaldehyde co-treated with alpha-pinene co-treated with Ozone] results in increased oxidation of MAP2K1 mRNA (PMID 32699268)
- [Air Pollutants results in increased abundance of [Acrolein co-treated with methacrylaldehyde co-treated with alpha-pinene co-treated with Ozone]] which results in increased oxidation of MAP2K1 mRNA (PMID 32699268)
- [Air Pollutants results in increased abundance of Ozone] which affects the expression of MAP2K1 mRNA (PMID 35430440)
- Cannabidiol inhibits the reaction [[Oxygen co-treated with Ozone] results in decreased expression of MAP2K1 mRNA] (PMID 32992648)
- [Oxygen co-treated with Ozone co-treated with Cannabidiol] results in decreased expression of MAP2K1 mRNA (PMID 32992648)
- [Oxygen co-treated with Ozone] inhibits the reaction [Cannabidiol results in decreased expression of MAP2K1 mRNA] (PMID 32992648)
- [Oxygen co-treated with Ozone] results in decreased expression of MAP2K1 mRNA (PMID 32992648)
- [Volatile Organic Compounds co-treated with Ozone] results in increased oxidation of MAP2K1 mRNA (PMID 32699268)
- [Acrolein co-treated with methacrylaldehyde co-treated with Ozone] results in increased oxidation of MAP2K2 mRNA (PMID 32845096)
- [Air Pollutants results in increased abundance of Ozone] which affects the expression of MAP2K2 mRNA (PMID 35430440)
- Cannabidiol inhibits the reaction [[Oxygen co-treated with Ozone] results in decreased expression of MAP2K2 mRNA] (PMID 32992648)
- [Oxygen co-treated with Ozone co-treated with Cannabidiol] results in decreased expression of MAP2K2 mRNA (PMID 32992648)
- [Oxygen co-treated with Ozone] inhibits the reaction [Cannabidiol results in increased expression of MAP2K2 mRNA] (PMID 32992648)
- [Oxygen co-treated with Ozone] results in decreased expression of MAP2K2 mRNA (PMID 32992648)
- [Acrolein co-treated with methacrylaldehyde co-treated with alpha-pinene co-treated with Ozone] results in decreased expression of and results in increased oxidation of MAP3K11 mRNA (PMID 32699268)
- [Air Pollutants results in increased abundance of [Acrolein co-treated with methacrylaldehyde co-treated with alpha-pinene co-treated with Ozone]] which results in decreased expression of and results in increased oxidation of MAP3K11 mRNA (PMID 32699268)
- [Air Pollutants results in increased abundance of Ozone] which affects the expression of MAP3K11 mRNA (PMID 35430440)
- [Volatile Organic Compounds co-treated with Ozone] results in decreased expression of and results in increased oxidation of MAP3K11 mRNA (PMID 32699268)
- [Acrolein co-treated with methacrylaldehyde co-treated with alpha-pinene co-treated with Ozone] results in increased expression of MAP3K20 mRNA (PMID 32699268)
- [Air Pollutants results in increased abundance of [Acrolein co-treated with methacrylaldehyde co-treated with alpha-pinene co-treated with Ozone]] which results in increased expression of MAP3K20 mRNA (PMID 32699268)
- [Volatile Organic Compounds co-treated with Ozone] results in increased expression of MAP3K20 mRNA (PMID 32699268)
- [Air Pollutants results in increased abundance of Ozone] which affects the expression of MAP3K5 mRNA (PMID 35430440)
- [Acrolein co-treated with methacrylaldehyde co-treated with alpha-pinene co-treated with Ozone] results in decreased expression of MAP3K7CL mRNA (PMID 32699268)
- [Acrolein co-treated with methacrylaldehyde co-treated with Ozone] results in decreased expression of MAP3K7CL mRNA (PMID 32845096)
- [Air Pollutants results in increased abundance of [Acrolein co-treated with methacrylaldehyde co-treated with alpha-pinene co-treated with Ozone]] which results in decreased expression of MAP3K7CL mRNA (PMID 32699268)
- [Volatile Organic Compounds co-treated with Ozone] results in decreased expression of MAP3K7CL mRNA (PMID 32699268)
- [Air Pollutants results in increased abundance of Ozone] which affects the expression of MAP4K2 mRNA (PMID 35430440)
- [Acrolein co-treated with methacrylaldehyde co-treated with alpha-pinene co-treated with Ozone] results in increased expression of MAP4K4 mRNA (PMID 32699268)
- [Air Pollutants results in increased abundance of [Acrolein co-treated with methacrylaldehyde co-treated with alpha-pinene co-treated with Ozone]] which results in increased expression of MAP4K4 mRNA (PMID 32699268)
- [Air Pollutants results in increased abundance of Ozone] which affects the expression of MAP4K4 mRNA (PMID 35430440)
- [Volatile Organic Compounds co-treated with Ozone] results in increased expression of MAP4K4 mRNA (PMID 32699268)
- [Acrolein co-treated with methacrylaldehyde co-treated with alpha-pinene co-treated with Ozone] results in increased oxidation of MAP7 mRNA (PMID 32699268)
- [Air Pollutants results in increased abundance of [Acrolein co-treated with methacrylaldehyde co-treated with alpha-pinene co-treated with Ozone]] which results in increased oxidation of MAP7 mRNA (PMID 32699268)
- [Volatile Organic Compounds co-treated with Ozone] results in increased oxidation of MAP7 mRNA (PMID 32699268)
- [Air Pollutants results in increased abundance of Ozone] which affects the expression of MAP7D1 mRNA (PMID 35430440)
- [Oxygen co-treated with Ozone co-treated with Cannabidiol] results in decreased expression of MAPK1 mRNA (PMID 32992648)
- [Oxygen co-treated with Ozone] results in decreased expression of MAPK1 mRNA (PMID 32992648)
- SCH772984 inhibits the reaction [Ozone results in increased phosphorylation of MAPK1 protein] (PMID 29925859)
- [Acrolein co-treated with methacrylaldehyde co-treated with alpha-pinene co-treated with Ozone] results in decreased expression of MAPK11 mRNA (PMID 32699268)
- [Air Pollutants results in increased abundance of [Acrolein co-treated with methacrylaldehyde co-treated with alpha-pinene co-treated with Ozone]] which results in decreased expression of MAPK11 mRNA (PMID 32699268)
- [Volatile Organic Compounds co-treated with Ozone] results in decreased expression of MAPK11 mRNA (PMID 32699268)
- [Air Pollutants results in increased abundance of Ozone] which affects the expression of MAPK12 mRNA (PMID 35430440)
- [Air Pollutants results in increased abundance of Ozone] which affects the expression of MAPK13 mRNA (PMID 35430440)
- SCH772984 inhibits the reaction [Ozone results in increased phosphorylation of MAPK3 protein] (PMID 29925859)
- [Air Pollutants results in increased abundance of Ozone] which affects the expression of MAPK8IP3 mRNA (PMID 35430440)
- [Aripiprazole co-treated with Ozone] results in increased expression of MAPKAPK2 mRNA (PMID 31476115)
- ralimetinib inhibits the reaction [Ozone results in increased phosphorylation of MAPKAPK2 protein] (PMID 29925859)
- [Acrolein co-treated with methacrylaldehyde co-treated with alpha-pinene co-treated with Ozone] results in decreased expression of MAPKAPK3 mRNA (PMID 32699268)
- [Air Pollutants results in increased abundance of [Acrolein co-treated with methacrylaldehyde co-treated with alpha-pinene co-treated with Ozone]] which results in decreased expression of MAPKAPK3 mRNA (PMID 32699268)
- [Volatile Organic Compounds co-treated with Ozone] results in decreased expression of MAPKAPK3 mRNA (PMID 32699268)
- [Air Pollutants results in increased abundance of Ozone] which affects the expression of MARK2 mRNA (PMID 35430440)
- [Acrolein co-treated with methacrylaldehyde co-treated with alpha-pinene co-treated with Ozone] results in increased oxidation of MARK3 mRNA (PMID 32699268)
